Candidate Homo sapiens genes, from OCR of the figure and alias matching: HGF, IGF1, IGF1R, EGFR, GRB2, STAT3, MTOR

Caption: Activation of the MET receptor by its ligand triggers tyrosines within the multifunctional docking site to become phosphorylated and recruit signaling effectors, including the adaptor protein growth factor receptor-bound protein 2 (GRB2). The MET pathway is modulated by cell surface molecules, including the HER family (HER1, HER2 and HER3) and IGF1R.MET can activate the effector molecule phosphatidylinositol 3-kinase (PI3K), and signals through the AKT/protein kinase B axis, which activates the mammalian target of rapamycin (mTOR) axis stimulating cell growth and protein synthesis. Moreover, the activation of either PI3K-AKT can activate NF-κB, which then can be released and stimulate gene transcription after being translocated to the nucleus.MET activation can result in the down-stream activation of the RAS-MAPK pathway. The nucleotide exchanger protein Son of Sevenless (SOS) activates the rat sarcoma viral oncogene homolog RAS by binding with the GRB2 (GRB2-SOS complex). This complex can activate the v-raf murine sarcoma viral oncogene homolog B1 (RAF) kinases, which successively activate MAPK effector kinase (MEK), and finally results in the activation of the mitogen-activated protein kinase (MAPK).Activation of MET cytoplasmic signalling cascades can additionally alter cell invasiveness, motility, and cytoskeleton, mediated through the RAS-related protein 1 (RAP1), the focal adhesion complex (FAC) as well as integrin connections. MET can additionally activate the downstream axis of the Signal transducer and activator of transcription 3 (STAT3) pathway. STAT3 can be activated through phosphorylation after binding directly to MET resulting in dimerization and translocation to the nucleus and consequently mediating cell proliferation, transformation, as well as tumorigenesis and invasion. [–].
Paper: The impact of MET, IGF-1, IGF1R expression and EGFR mutations on survival of patients with non-small-cell lung cancer. Samer Al-Saad, et al. PLoS One. 2017;12(7):e0181527. PMC5526580, Fig 1
Pathway figure: Impact of MET, IGF-1, IGF1R expression and EGFR mutations on survival of patients with non-small-cell lung cancer
